Regulation of lipolysis in adipocytes
Signed signalling graph, receptors to effectors. Organism: Homo sapiens.

- Atrial natriuretic peptide activates (+) NPR1
- NPR1 activates (+) 3',5'-cyclic GMP
- 3',5'-cyclic GMP activates (+) PRKG1
- PRKG1 (any of PRKG1, PRKG2) activates (+) PLIN1; LIPE
- adenosine activates (+) ADORA1
- ADORA1 activates (+) GNAI1
- prostaglandin E2 activates (+) PTGER3
- PTGER3 activates (+) GNAI1
- INS activates (+) INSR
- INSR activates (+) IRS1; PLA2G16
- INSR inhibits (-) PNPLA2 ABHD5
- PNPLA2 ABHD5 activates (+) Lipid metabolism
- PLA2G16 activates (+) arachidonic acid
- IRS1 (any of IRS1, IRS4, IRS2) activates (+) PIK3R5
- PIK3R5 (any of PIK3R5, PIK3CA, PIK3CB, PIK3CD, PIK3CG, PIK3R1, PIK3R2, PIK3R3) activates (+) AKT3
- AKT3 (any of AKT3, AKT1, AKT2) activates (+) PDE3B
- PDE3B activates (+) Angiogenesis
- corticosterone activates (+) PNPLA2 ABHD5
- CGA (any of CGA, TSHB) activates (+) TSHR
- TSHR activates (+) GNAS
- NPY activates (+) NPY1R
- NPY1R activates (+) GNAI1
- GNAI1 (any of GNAI1, GNAI2, GNAI3) inhibits (-) ADCY1
- ADCY1 (any of ADCY1, ADCY2, ADCY3, ADCY5, ADCY6, ADCY7, ADCY8, ADCY9, ADCY4) activates (+) 3',5'-cyclic AMP
- 3',5'-cyclic AMP activates (+) PRKACA
- PRKACA (any of PRKACA, PRKACB, PRKACG) activates (+) Angiogenesis
- (R)-adrenaline activates (+) ADRB1
- (R)-noradrenaline activates (+) ADRB1
- ADRB1 (any of ADRB1, ADRB2, ADRB3) activates (+) GNAS
- GNAS activates (+) ADCY1
- PRKACA (any of PRKACA, PRKACB, PRKACG) activates (+) PLIN1; LIPE
- LIPE activates (+) Lipid metabolism
- PLIN1 activates (+) Lipid metabolism

Genes (51): ABHD5, ADCY1, ADCY2, ADCY3, ADCY4, ADCY5, ADCY6, ADCY7, ADCY8, ADCY9, ADORA1, ADRB1, ADRB2, ADRB3, AKT1, AKT2, AKT3, CGA, GNAI1, GNAI2, GNAI3, GNAS, INS, INSR, IRS1, IRS2, IRS4, LIPE, NPR1, NPY, NPY1R, PDE3B, PIK3CA, PIK3CB, PIK3CD, PIK3CG, PIK3R1, PIK3R2, PIK3R3, PIK3R5, PLAAT3, PLIN1, PNPLA2, PRKACA, PRKACB, PRKACG, PRKG1, PRKG2, PTGER3, TSHB, TSHR